Organism: Homo sapiens

Regulation collected from pathway and interaction resources:
1. HIF1A (Hypoxia-inducible factor 1-alpha) regulates transcription of [this gene product] [HTRIdb; PMID 19828020]

Intercellular roles and location: intracellular, transmembrane, transmembrane predicted

Target: ODR4
Identifier: Q5SWX8
Protein name: Protein odr-4 homolog